MNXR201432: reaction in the MetaNetX namespace

Reaction: D-galactose (MNXM1108176) + beta-D-Man-(1->4)-beta-D-Man-(1->4)-beta-D-Man-(1->4)-D-Man (MNXM61143) = beta-D-Man-(1->4)-[alpha-D-Gal-(1->6)]-beta-D-Man-(1->4)-beta-D-Man-(1->4)-D-Man (MNXM1376655) + H2O (WATER)
Mass and charge balanced.

The same reaction in each source database:
- Rhea 70351: beta-D-Man-(1->4)-[alpha-D-Gal-(1->6)]-beta-D-Man-(1->4)-beta-D-Man-(1->4)-D-Man + H2O = beta-D-Man-(1->4)-beta-D-Man-(1->4)-beta-D-Man-(1->4)-D-Man + D-galactose
